Mercury
Daphnia magna, Comparative Toxicogenomics Database, MeSH D008628

Mercury results in increased expression of mRNA:
- ABCC4 (PMID 24486881)
